RPL13AP17 (Homo sapiens): relations recorded in Comparative Toxicogenomics Database

RPL13AP17 is affected by 17beta-estradiol [PMID 31614463]; benzo[a]pyrene [PMID 27901495]; paraoxon [PMID 24413757].